NMT2 (Homo sapiens): relations recorded in HumanCyc
Pathway Commons derived these pairs by rule from the database's reactions. Any PMIDs belong to those reactions, and may not test the pair.

NMT2 catalyses a step that precedes the step catalysed by AACS [PMID 1548743, 3006923, 7061490, 9353336, 9506952, 11527981 and 4 more]; ABHD14B [PMID 31478652]; ACAA1 [PMID 6766863, 11330072]; ACAA2 [PMID 18371312]; ACAT1 [PMID 5725512, 17371050]; ACAT2 [PMID 15733928]; ACLY [PMID 1371749, 1548743, 3006923, 9353336, 9506952, 11527981 and 8 more]; ACSBG1 [PMID 1548743, 3006923, 9353336, 9506952, 10954726, 11527981 and 3 more]; ACSBG2 [PMID 1548743, 3006923, 9353336, 9506952, 10954726, 11527981 and 3 more]; ACSF3 [PMID 21846720]; ACSL1 [PMID 1548743, 3006923, 9353336, 9506952, 10548543, 11527981 and 3 more]; ACSL3 [PMID 1548743, 3006923, 9353336, 9506952, 10548543, 11527981 and 7 more]; ACSL6 [PMID 1548743, 3006923, 9353336, 9506952, 10548543, 11527981 and 4 more]; ACSM1 [PMID 10434065, 11470804]; ACSM3; ACSM4; ACSM5; ACSM6; ACSS1; ACSS2 [PMID 1548743, 3006923, 9353336, 9506952, 10843999, 11527981 and 1 more]; ACSS3; ALDH1B1; ALDH3A1; ALDH3B1; ALDH3B2.
NMT2 catalyses a step that precedes the step catalysed by ALDH6A1 [PMID 1527093, 10947204]; BCKDHA [PMID 2365818, 3718468, 9621512]; BCKDHB [PMID 2365818, 3718468, 9621512]; CPT1A [PMID 9691089]; CPT1B [PMID 9344464]; CPT1C; CPT2 [PMID 1528846]; DBT [PMID 2365818, 3718468, 9621512]; DHTKD1 [PMID 23141293]; DLD [PMID 2365818, 3718468, 9621512]; HADHB [PMID 7639525]; SCP2 [PMID 10706581]; SLC27A2 [PMID 1548743, 3006923, 9353336, 9506952, 10198260, 10479480 and 6 more]; SLC27A4 [PMID 15653672]; SLC27A5 [PMID 1548743, 3006923, 9353336, 9506952, 10479480, 10749848 and 3 more].
NMT2 controls consumption of myristoyl-CoA(4-).
NMT2 controls production of coenzyme A(4-) [PMID 1548743, 3006923, 9353336, 9506952, 11527981, 15613341].